Organism: Bos taurus (Bovine)

Member: 4-trimethylaminobutyraldehyde dehydrogenase, gene ALDH9A1, UniProt Q2KJH9, EC 1.2.1.47, 1.2.1.3, 1.2.1.46, 1.2.1.19
  4-(trimethylamino)butanal + NAD(+) + H2O = 4-(trimethylamino)butanoate + NADH + 2 H(+) [RHEA:17985]
  an aldehyde + NAD(+) + H2O = a carboxylate + NADH + 2 H(+) [RHEA:16185]
  4-aminobutanal + NAD(+) + H2O = 4-aminobutanoate + NADH + 2 H(+) [RHEA:19105]
  formaldehyde + NAD(+) + H2O = formate + NADH + 2 H(+) [RHEA:16425]
  acetaldehyde + NAD(+) + H2O = acetate + NADH + 2 H(+) [RHEA:25294]
  imidazole-4-acetaldehyde + NAD(+) + H2O = imidazole-4-acetate + NADH + 2 H(+) [RHEA:31059]
  acrolein + NAD(+) + H2O = acrylate + NADH + 2 H(+) [RHEA:69084]
  (5-hydroxyindol-3-yl)acetaldehyde + NAD(+) + H2O = (5-hydroxyindol-3-yl)acetate + NADH + 2 H(+) [RHEA:31215]
  3,4-dihydroxyphenylacetaldehyde + NAD(+) + H2O = 3,4-dihydroxyphenylacetate + NADH + 2 H(+) [RHEA:69080]
  spermine monoaldehyde + NAD(+) + H2O = N-(2-carboxyethyl)spermidine + NADH + 2 H(+) [RHEA:69168]
  propanal + NAD(+) + H2O = propanoate + NADH + 2 H(+) [RHEA:67256]
  butanal + NAD(+) + H2O = butanoate + NADH + 2 H(+) [RHEA:69088]
  pentanal + NAD(+) + H2O = pentanoate + NADH + 2 H(+) [RHEA:69092]
  hexanal + NAD(+) + H2O = hexanoate + NADH + 2 H(+) [RHEA:67276]
  Location: Cytoplasm, cytosol. Cytoplasm
  Evidence for the pathway: by similarity
Member: Trimethyllysine dioxygenase, mitochondrial, gene TMLHE, UniProt Q0VC74, EC 1.14.11.8
  N(6),N(6),N(6)-trimethyl-L-lysine + 2-oxoglutarate + O2 = (3S)-3-hydroxy-N(6),N(6),N(6)-trimethyl-L-lysine + succinate + CO2 [RHEA:14181]
  Cofactors: Fe(2+), L-ascorbate
  Location: Mitochondrion matrix
  Function: Converts trimethyllysine (TML) into hydroxytrimethyllysine (HTML) in the carnitine biosynthesis pathway.
  Evidence for the pathway: by similarity

Pathway: carnitine biosynthesis (amine and polyamine biosynthesis) in Bos taurus (Bovine).
